Probable phospholipid-transporting ATPase NEO1 (NEO1, YIL048W, UniProt P40527)

Organism: Saccharomyces cerevisiae S288C
EC: 7.6.2.1
Location: Endosome membrane; Multi-pass membrane protein. Golgi apparatus membrane; Multi-pass membrane protein
General function: Involved in nucleotide binding
Specific function: This magnesium-dependent enzyme catalyzes the hydrolysis of ATP coupled with the transport of phospholipids (Potential). Leads to neomycin-resistance when overexpressed. Required for traffic between late Golgi and early endosomes

Metabolites
Adenosine triphosphate; water; phosphate; ADP

Gene Ontology
Component: cell part; membrane; membrane part; intrinsic to membrane; integral to membrane
Function: phospholipid-translocating ATPase activity; hydrolase activity; substrate-specific transmembrane transporter activity; ion transmembrane transporter activity; magnesium ion binding; binding; ATPase activity, coupled to transmembrane movement of ions; catalytic activity; nucleoside binding; ATPase activity, coupled to transmembrane movement of ions, phosphorylative mechanism; purine nucleoside binding; hydrolase activity, acting on acid anhydrides; adenyl nucleotide binding; adenyl ribonucleotide binding; hydrolase activity, acting on acid anhydrides, catalyzing transmembrane movement of substances; ATP binding; ion binding; cation binding; metal ion binding; substrate-specific transporter activity; transporter activity; lipid transporter activity; transmembrane transporter activity; phospholipid transporter activity
Process: establishment of localization; nucleobase, nucleoside and nucleotide metabolic process; transport; lipid transport; nucleoside phosphate metabolic process; phospholipid transport; nucleotide metabolic process; purine nucleotide metabolic process; purine nucleotide biosynthetic process; metabolic process; purine nucleoside triphosphate biosynthetic process; purine ribonucleoside triphosphate biosynthetic process; ATP biosynthetic process; nitrogen compound metabolic process; cellular nitrogen compound metabolic process; nucleobase, nucleoside, nucleotide and nucleic acid metabolic process

References
PMID 9169870, PMID 15314152, PMID 16847258, PMID 17330950, PMID 17563356, PMID 18407956